NUDT1: pathway-derived functional interactions
Reactome functional interaction network. Organism: Homo sapiens.

NUDT1 is acted on by [expression control] E2F1, RAD21.